MNXR181268: alcohol dehydrogenase [NAD(P)+]

Reaction: (R)-(+)-citronellal (MNXM5387) + NADPH (MNXM738702) = NADP(+) (MNXM5) + (+)-thujan-3-ol (MNXM733875)
Not balanced or not checked.
Compounds:
- (R)-(+)-citronellal (MNXM5387; chebi:299), C10H18O, charge 0, SMILES CC(C)=CCC[C@@H](C)CC=O
- NADPH (MNXM738702; chebi:57783), C21H26N7O17P3, charge -4, SMILES NC(=O)C1=CN([C@@H]2O[C@H](COP(=O)([O-])OP(=O)([O-])OC[C@H]3O[C@@H](N4C=NC5=C4N=CN=C5N)[C@H](OP(=O)([O-])[O-])[C@@H]3O)[C@@H](O)[C@H]2O)C=CC1
- NADP(+) (MNXM5; chebi:58349), C21H25N7O17P3, charge -3, SMILES NC(=O)C1=CC=C[N+]([C@@H]2O[C@H](COP(=O)([O-])OP(=O)([O-])OC[C@H]3O[C@@H](N4C=NC5=C4N=CN=C5N)[C@H](OP(=O)([O-])[O-])[C@@H]3O)[C@@H](O)[C@H]2O)=C1
- (+)-thujan-3-ol (MNXM733875; metacycM:CPD-13995), C10H18O, charge 0, SMILES CC(C)[C@]12C[C@H](O)[C@@H](C)[C@@H]1C2
EC numbers: 1.1.1.71 (alcohol dehydrogenase [NAD(P)(+)])

The same reaction in each source database:
- ModelSEED rxn35933 (alcohol dehydrogenase [NAD(P)+]; ALCOHOL-DEHYDROGENASE-NADP+-RXN.c.metaexp.CPD-12885_CPD-13995_NADP_NADPH; alcohol dehydrogenase [NAD(P)]; alcohol:NAD(P)+ oxidoreductase; aldehyde reductase (NADPH/NADH); retinal reductase): NADP + H+ + (+)-Thujan-3-ol = NADPH + (R)-(+)-Citronellal
